One subsystem of Ankrah2021 - Genome scale metabolic model of Drosophila gut microbe Lactobacillus brevis (BioModels MODEL2002040005), a genome-scale metabolic model of Levilactobacillus brevis: 1 reaction and 2 genes.

reaction | equation | compartment | EC | gene rule | PMID
Cyclopropane fatty acid synthase n180 | cis-Octadec-2-enoyl-[acyl-carrier-protein] + S-Adenosyl-L-methionine → S-Adenosyl-L-homocysteine + cyclopropanoyl octadecanoyl-[acyl-carrier protein] + H+ | cytoplasm | 2.1.1.79 | LbDm2_1602 or LbDm2_0062 | -

Subsystem: Glycerophospholipid Metabolism